# BRD7 (bromodomain containing 7)

Organism: Homo sapiens
Source: CollecTRI
Content: signed transcription factor to target gene interactions collected from curated and text-mined resources

Activated targets (2):
- BRD2 (bromodomain containing 2): SIGNOR, TRRUST; PMID 12600283
- BRD3 (bromodomain containing 3): SIGNOR, TRRUST; PMID 12600283

Repressed targets (1):
- E2F3 (E2F transcription factor 3): TRRUST; PMID 15137061, 16475162
